Reaction: 1,2-Diacyl-sn-glycerol(16:0/20:5(5Z,8Z,11Z,14Z,17Z)) (MNXM1091517) + (5Z,8Z,11Z,14Z)-eicosatetraenoyl-CoA (MNXM1104493) = Triacylglycerol (16:0/20:5(5Z,8Z,11Z,14Z,17Z)/20:4(5Z,8Z,11Z,14Z)) (MNXM1094183) + CoA (MNXM727276)
Not balanced or not checked.
Compounds:
- 1,2-Diacyl-sn-glycerol(16:0/20:5(5Z,8Z,11Z,14Z,17Z)) (MNXM1091517; biggM:12dgr160205n3)
- (5Z,8Z,11Z,14Z)-eicosatetraenoyl-CoA (MNXM1104493; chebi:57368), C41H62N7O17P3S, charge -4, SMILES CCCCC/C=C\C/C=C\C/C=C\C/C=C\CCCC(=O)SCCNC(=O)CCNC(=O)[C@H](O)C(C)(C)COP(=O)([O-])OP(=O)([O-])OC[C@H]1O[C@@H](N2C=NC3=C2N=CN=C3N)[C@H](O)[C@@H]1OP(=O)([O-])[O-]
- Triacylglycerol (16:0/20:5(5Z,8Z,11Z,14Z,17Z)/20:4(5Z,8Z,11Z,14Z)) (MNXM1094183; biggM:tag160205n3204n6)
- CoA (MNXM727276; chebi:57287), C21H32N7O16P3S, charge -4, SMILES CC(C)(COP(=O)([O-])OP(=O)([O-])OC[C@H]1O[C@@H](N2C=NC3=C2N=CN=C3N)[C@H](O)[C@@H]1OP(=O)([O-])[O-])[C@@H](O)C(=O)NCCC(=O)NCCS

The same reaction in each source database:
- BiGG: Coenzyme A + Triacylglycerol (16:0/20:5(5Z,8Z,11Z,14Z,17Z)/20:4(5Z,8Z,11Z,14Z)) = C20:4-CoA + 1,2-Diacyl-sn-glycerol(16:0/20:5(5Z,8Z,11Z,14Z,17Z))

Names: Acyl-CoA: diacylglycerol acyltransferase (16:0/20:5(5Z,8Z,11Z,14Z,17Z)/20:4(5Z,8Z,11Z,14Z))

Source identifiers: BiGG ACOADAGAT_PALM_EPA_ARA_c
MetaNetX MNXR154314
